Pathway figure: Mechanistic Insight into PPARG and Tregs in Atherosclerotic Immune Inflammation
Paper: Mechanistic Insight into PPARγ and Tregs in Atherosclerotic Immune Inflammation. Zhao Gao, et al. Front Pharmacol. 2021;12:750078. PMC8511522, F3

Caption: Mechanism of the combined action of PPARγ and Tregs against AS. Tregs expressing PPARγ in VAT exert inhibitory effects on immune cells activity and prevents the occurrence and development of inflammation. Foxp3 is a specific molecule of Tregs. The ectopical co-expression of Foxp3 and PPARγ can induce an increase in Treg levels and the release of cytokines such as TGF-β and IL-10 to inhibit inflammation and exert anti-AS effects. In addition, PPARγ indirectly induces the expression of Tregs by promoting the transformation of macrophages to the anti-inflammatory M2 type and induces the secretion of cytokines such as TGF-β and IL-10 by M2 type macrophages. PPARγ also inhibits the inflammatory response and plays a role in the anti-AS by activating the TGF-β/Smad signalling pathway and inhibiting the Th1, Th2, Th17/Tregs ratio.
